POLE2: pathway-derived functional interactions
Reactome functional interaction network. Organism: Homo sapiens.

- POLE2 is acted on by [activation] CDC45, CDC6, CDC7, CDK2, DBF4, MCM10, MCM2, MCM3, MCM4, MCM5, MCM6, MCM7, MCM8, ORC1, ORC2, ORC3, ORC4, ORC5, ORC6, RPA1, RPA2, RPA3, RPA4.
- POLE2 is acted on by [expression control] NFIC.
- POLE2 is functionally linked, without direction, to [same complex, shared input] POLA1, POLA2, PRIM1, PRIM2.
- POLE2 is functionally linked, without direction, to [same complex] POLE, POLE3, POLE4.